Reaction: Sophorosyloxy-FAs-O-6-Diacet + H2O = Sophorosyloxy-FAs-O-6-Acet + acetate
Not balanced or not checked.
Compounds:
- Sophorosyloxy-FAs-O-6-Diacet (MNXM1101022; seedM:cpd36454)
- H2O (WATER; mnx:WATER), H2O, charge 0, SMILES [H]O[H]
- Sophorosyloxy-FAs-O-6-Acet (MNXM1101101; seedM:cpd36859)
- acetate (MNXM26; chebi:30089), C2H3O2, charge -1, SMILES CC(=O)[O-]

The same reaction in each source database:
- ModelSEED: H2O + Sophorosyloxy-FAs-O-6-Diacet = Acetate + H+ + Sophorosyloxy-FAs-O-6-Acet

Names: sophorosyloxyfatty acid 6',6''-diacetate acetylesterase

Source identifiers: ModelSEED rxn42416
MetaNetX MNXR184598
